Organism: Pseudomonas aeruginosa LESB58
EC: 6.3.3.1
Copies in the complex: 2

Reactions catalysed
2-(Formamido)-N1-(5-phospho-D-ribosyl)acetamidine + Adenosine triphosphate => 5-Aminoimidazole ribonucleotide + Phosphate + Adenosine diphosphate + Hydrogen Ion

Enzyme or complex: phosphoribosylformylglycinamide cyclo-ligase (Phosphoribosylformylglycinamidine cyclo-ligase, purM, UniProt B7UXY9)